Amoeba cellulose biosynthesis: steps and enzymes across species

Class: Glycan metabolism. Curated in 1 organisms.

Members:
- Cellulose synthase catalytic subunit A [UDP-forming] (EC 2.4.1.12), 1 protein: [(1->4)-beta-D-glucosyl](n) + UDP-alpha-D-glucose = [(1->4)-beta-D-glucosyl](n+1) + UDP + H(+)
